PSMC1: pathway-derived functional interactions
Reactome functional interaction network. Organism: Homo sapiens.

- PSMC1 acts on [catalysis] AMER1, ANAPC1, ANAPC10, ANAPC11, ANAPC15, ANAPC16, ANAPC2, ANAPC4, ANAPC5, ANAPC7, APC, APOBEC3G, AURKA, AURKB, AXIN1, AXIN2, BIRC2, BIRC3, BTRC, BUB1B, BUB3, CCDC22, CCND1, CCNE1, CCNE2, CD4, CD40, CD40LG, CDC16, CDC20, CDC23, CDC25A, CDC26, CDC27, CDC6, CDK1, CDK2, CDKN1A, CDKN1B, CFTR, CKS1B, COMMD1, COP1, CRY1, CRY2, CSNK1A1, CTNNB1, CUL1, CUL2, CUL3, CUL5, DVL1, DVL2, DVL3, EGLN1, EGLN3, ELOB, ELOC, EPAS1, FBXL7, FBXO5, FZR1, GLI1, GLI2, GLI3, GMNN, GSK3B, GTSE1, HECW1, HIF1A, HIF3A, HIVEP3, HNRNPD, ITCH, KLHL12, LIMD1, LTA, LTB, LTBR, MAD2L1, MAP3K14, MAPK6, NF1, NFE2L2, NFKB1, NFKB2, NFKBIA, NFKBIB, NFKBIE, NOTCH4, NUMB, OAZ1, OAZ2, OAZ3, ODC1, ORC1, PAK2, PER1, PER2, PLK1, PRICKLE1, PTEN, PTTG1, RB1, RBX1, REL, RELA, RELB, RNF146, ROBO3, RPS27A, RUNX2, RUNX3, SHH, SKP1, SKP2, SMURF2, SPOP, SPRED1, SUFU, TNF, TNFRSF11A, TNFRSF12A, TNFRSF13C, TNFRSF1B, TNFSF11, TNFSF12, TNFSF13B, TNFSF14, TNKS, TNKS2, TP53, TP73, TRAF2, TRAF3, UBA52, UBB, UBC, UBE2C, UBE2D1, UBE2E1, UBE2S, UBXN7, VHL, WWP1, ZSWIM8.
- PSMC1 is functionally linked, without direction, to [same complex, shared input] ADRM1, NEDD8, NUB1, PAAF1, PSMA1, PSMA2, PSMA3, PSMA4, PSMA5, PSMA6, PSMA7, PSMA8, PSMB1, PSMB2, PSMB3, PSMB4, PSMB5, PSMB6, PSMB7, PSMC2, PSMC3, PSMC4, PSMC5, PSMC6, PSMD1, PSMD10, PSMD11, PSMD12, PSMD13, PSMD14, PSMD2, PSMD3, PSMD4, PSMD5, PSMD6, PSMD7, PSMD8, PSME4, RIPPLY2, SEM1, TBX6, UBD, UCHL5, USP14.
- PSMC1 is functionally linked, without direction, to [same complex] AMFR, DERL1, NGLY1, RAD23B, UBXN1, VCP.
- PSMC1 is functionally linked, without direction, to [shared input] PSMD9.